Putrescine degradation in Cryptosporidium parvum (strain Iowa II)

Class: Amine and polyamine degradation

Sub-pathway: N-acetylputrescine from putrescine
Step 1 of 1: Diamine acetyltransferase, gene SSAT, UniProt Q5CPU3, EC 2.3.1.57
  an alkane-alpha,omega-diamine + acetyl-CoA = an N-acetylalkane-alpha,omega-diamine + CoA + H(+) [RHEA:11116] PMID:17289169
  Location: Cytoplasm
  Function: Enzyme which catalyzes the acetylation of polyamines. Displays higher substrate specificity for spermine than for spermidine. May function to acetylate host-derived polyamines, thus alleviating the necessity for de novo synthesis of these molecules.
  Evidence for the pathway: curator inference (PMID:17289169)
